# Alcam
Organism: Mus musculus
Protein name: CD166 antigen

Ligands in cell-cell communication lists:
Cd6 (T-cell differentiation antigen CD6): listed by Baccin 2020, CellChatDB v2, CellTalkDB, ConnectomeDB2025, NicheNet v1; CD6 signalling; cell-cell contact; inferred from the human pair; predicted; membrane ligand; curators' verdict: correct; PMID 23602662, 9209500, 26146185, 24496453
L1cam (Neural cell adhesion molecule L1): listed by Baccin 2020, ConnectomeDB2025, NicheNet v1; inferred from the human pair; predicted; membrane ligand; curators' verdict: correct; PMID 22983139
S100b (Protein S100-B): listed by CellTalkDB, ConnectomeDB2025; PMID 23729438
Alcam (CD166 antigen): listed by ConnectomeDB2025; inferred from the human pair; PMID 15048703, 23052204
Lgals8 (Galectin-8): listed by ConnectomeDB2025; inferred from the human pair; PMID 20876211
S100a8 (Protein S100-A8): listed by ConnectomeDB2025; inferred from the human pair; PMID 27151304
S100a9 (Protein S100-A9): listed by ConnectomeDB2025; inferred from the human pair; PMID 27151304